Reaction catalysed:
- N(6)-[(R)-dihydrolipoyl]-L-lysyl-[protein] + NAD(+) = N(6)-[(R)-lipoyl]-L-lysyl-[protein] + NADH + H(+)
Rhea reactions: N(6)-[(R)-dihydrolipoyl]-L-lysyl-[protein] + NAD(+) = N(6)-[(R)-lipoyl]-L-lysyl-[protein] + NADH + H(+) (RHEA:15045); (R)-dihydrolipoamide + NAD(+) = (R)-lipoamide + NADH + H(+) (RHEA:33059)
Cofactors recorded on its proteins: FAD (78)
Pathways recorded on its proteins:
- Ketone degradation; acetoin degradation (1)
- Carbohydrate metabolism; tricarboxylic acid cycle; succinyl-CoA from 2-oxoglutarate (dehydrogenase route) (1)

Swiss-Prot proteins (78 in 68 organisms):
- Acholeplasma laidlawii: pdhD (P35484)
- Arabidopsis thaliana (Mouse-ear cress): LPD1 (Q9M5K3), LPD2 (Q9M5K2), LPD1 (A8MS68), LPD2 (F4JLP5)
- Azotobacter vinelandii: P18925
- Bacillus subtilis (strain 168): pdhD (P21880), bfmBC (P54533), acoL (O34324)
- Bos taurus (Bovine): DLD (F1N206)
- Buchnera aphidicola subsp. Acyrthosiphon pisum (strain APS) (Acyrthosiphon pisum symbiotic bacterium): lpdA (P57303)
- Buchnera aphidicola subsp. Baizongia pistaciae (strain Bp): lpdA (Q89AQ8)
- Buchnera aphidicola subsp. Schizaphis graminum (strain Sg): lpdA (Q8K9T7)
- Caenorhabditis elegans: dld-1 (O17953)
- Canis lupus familiaris (Dog) (Canis familiaris): DLD (P49819)
- Chlamydia muridarum (strain MoPn / Nigg): lpdA (Q9PJI3)
- Chlamydia pneumoniae (Chlamydophila pneumoniae): lpdA (Q9Z773)
- Chlamydia trachomatis serovar D (strain ATCC VR-885 / DSM 19411 / UW-3/Cx): lpdA (O84561)
- Chlorobaculum parvum (strain DSM 263 / NCIMB 8327) (Chlorobium vibrioforme subsp. thiosulfatophilum): lpd (O50311)
- Chlorobaculum tepidum (strain ATCC 49652 / DSM 12025 / NBRC 103806 / TLS) (Chlorobium tepidum): lpd (Q8KCW2)
- Corynebacterium glutamicum (strain ATCC 13032 / DSM 20300 / JCM 1318 / BCRC 11384 / CCUG 27702 / LMG 3730 / NBRC 12168 / NCIMB 10025 / NRRL B-2784 / 534): lpd (Q8NTE1)
- Cricetulus griseus (Chinese hamster) (Cricetulus barabensis griseus): DLD (Q8CIZ7)
- Cupriavidus necator (strain ATCC 17699 / DSM 428 / KCTC 22496 / NCIMB 10442 / H16 / Stanier 337) (Ralstonia eutropha): odhL (P52992)
- Dictyostelium discoideum (Social amoeba): lpd (Q54EW8)
- Escherichia coli (strain K12): lpdA (P0A9P0)
- Escherichia coli O157:H7: lpdA (P0A9P2)
- Escherichia coli O6:H1 (strain CFT073 / ATCC 700928 / UPEC): lpdA (P0A9P1)
- Geobacillus stearothermophilus (Bacillus stearothermophilus): pdhD (P11959)
- Haemophilus influenzae (strain ATCC 51907 / DSM 11121 / KW20 / Rd): lpdA (P43784)
- Haloarcula marismortui (strain ATCC 43049 / DSM 3752 / JCM 8966 / VKM B-1809) (Halobacterium marismortui): lpdA2 (Q5UYG6), lpdA3 (Q5UWH2)
- Halobacterium salinarum (strain ATCC 700922 / JCM 11081 / NRC-1) (Halobacterium halobium): lpdA (Q9HN74)
- Haloferax volcanii (strain ATCC 29605 / DSM 3757 / JCM 8879 / NBRC 14742 / NCIMB 2012 / VKM B-1768 / DS2) (Halobacterium volcanii): lpdA (Q04829)
- Homo sapiens (Human): DLD (P09622)
- Hymenolepis diminuta (Rat tapeworm): P80647
- Macaca fascicularis (Crab-eating macaque) (Cynomolgus monkey): DLD (Q60HG3)
- Manduca sexta (Tobacco hawkmoth) (Tobacco hornworm): O18480
- Mesocricetus auratus (Golden hamster): DLD (Q811C4)
- Mus musculus (Mouse): Dld (O08749)
- Mycobacterium bovis (strain ATCC BAA-935 / AF2122/97): lpd (P66005)
- Mycobacterium leprae (strain TN): lpd (Q50068)
- Mycobacterium tuberculosis (strain ATCC 25618 / H37Rv): lpdC (P9WHH9)
- Mycobacterium tuberculosis (strain CDC 1551 / Oshkosh): lpdC (P9WHH8)
- Mycoplasmoides genitalium (strain ATCC 33530 / DSM 19775 / NCTC 10195 / G37) (Mycoplasma genitalium): pdhD (P47513)
- Mycoplasmoides pneumoniae (strain ATCC 29342 / M129 / Subtype 1) (Mycoplasma pneumoniae): pdhD (P75393)
- Pisum sativum (Garden pea) (Lathyrus oleraceus): LPD (P31023)
- Pongo abelii (Sumatran orangutan) (Pongo pygmaeus abelii): DLD (Q5R4B1)
- Populus euphratica (Euphrates poplar): P84545
- Pseudomonas aeruginosa (strain ATCC 15692 / DSM 22644 / CIP 104116 / JCM 14847 / LMG 12228 / 1C / PRS 101 / PAO1): lpdV (Q9I1L9), lpdG (Q9I3D1), lpd3 (Q9HUY1)
- Pseudomonas fluorescens: lpd (P14218)
- Pseudomonas putida (Arthrobacter siderocapsulatus): lpdV (P09063), lpdG (P31052), lpd3 (P31046)
- Rattus norvegicus (Rat): Dld (Q6P6R2)
- Rhizobium etli (strain ATCC 51251 / DSM 11541 / JCM 21823 / NBRC 15573 / CFN 42): lpdA (O05940)
- Rhodobacter capsulatus (Rhodopseudomonas capsulata): lpd (P95596)
- Saccharomyces cerevisiae (strain ATCC 204508 / S288c) (Baker's yeast): LPD1 (P09624)
- Schizosaccharomyces pombe (strain 972 / ATCC 24843) (Fission yeast): dld1 (O00087)
- Shigella flexneri: lpdA (P0A9P3)
- Solanum tuberosum (Potato): P80503
- Staphylococcus aureus: pdhD (P0A0E8)
- Staphylococcus aureus (strain COL): pdhD (Q5HGY8)
- Staphylococcus aureus (strain MRSA252): pdhD (Q6GHY9)
- Staphylococcus aureus (strain MSSA476): pdhD (Q6GAB8)
- Staphylococcus aureus (strain MW2): pdhD (P0A0E7)
- Staphylococcus aureus (strain Mu50 / ATCC 700699): pdhD (P0A0E6)
- Staphylococcus aureus (strain N315): pdhD (P99084)
- Sus scrofa (Pig): DLD (P09623)
- Synechocystis sp. (strain ATCC 27184 / PCC 6803 / Kazusa): lpdA (P72740)
- Thermochaetoides thermophila (strain DSM 1495 / CBS 144.50 / DAOM 24625 / IMI 039719) (Chaetomium thermophilum): CTHT_0048590 (G0SB20)
- Thermus scotoductus (strain ATCC 700910 / SA-01): lpd (P85207)
- Trypanosoma brucei brucei: Q04933
- Trypanosoma cruzi: LPD (P90597)
- Vibrio cholerae serotype O1 (strain ATCC 39315 / El Tor Inaba N16961): lpd (Q9KPF6)
- Vibrio parahaemolyticus serotype O3:K6 (strain RIMD 2210633): lpd (O50286)
- Zymomonas mobilis subsp. mobilis (strain ATCC 31821 / ZM4 / CP4): lpd (P50970)

This is EC 1.8.1.4, dihydrolipoyl dehydrogenase.
Other names: dehydrolipoate dehydrogenase; diaphorase; dihydrolipoamide dehydrogenase; dihydrolipoic dehydrogenase; dihydrothioctic dehydrogenase; E3 component of alpha-ketoacid dehydrogenase complexes; glycine-cleavage system L-protein; LDP-Glc; LDP-Val; lipoamide dehydrogenase (NADH); lipoamide oxidoreductase (NADH); lipoamide reductase; lipoamide reductase (NADH); lipoate dehydrogenase; lipoic acid dehydrogenase; lipoyl dehydrogenase; L-protein
Class: Oxidoreductases (EC 1.-.-.-) > Acting on a sulfur group of donors (EC 1.8.-.-) > With NAD(+) or NADP(+) as acceptor (EC 1.8.1.-)
Comments:
- A component of the multienzyme 2-oxo-acid dehydrogenase complexes.
- In the pyruvate dehydrogenase complex, it binds to the core of EC 2.3.1.12 and catalyzes oxidation of its dihydrolipoyl groups.
- It plays a similar role in the oxoglutarate and 3-methyl-2-oxobutanoate dehydrogenase complexes.
- Another substrate is the dihydrolipoyl group in the H-protein of the glycine-cleavage system, in which it acts, together with EC 1.4.4.2 and EC 2.1.2.10 to break down glycine.
- It can also use free dihydrolipoate, dihydrolipoamide or dihydrolipoyllysine as substrate.
- Was first shown to catalyze the oxidation of NADH by methylene blue; this activity was called diaphorase.
- The glycine cleavage system is composed of four components that only loosely associate: the P protein (EC 1.4.4.2), the T protein (EC 2.1.2.10), the L protein (EC 1.8.1.4) and the lipoyl-bearing H protein.
- Formerly EC 1.6.4.3.
